Receptor: Uts2r
Organism: Mus musculus
Protein name: Urotensin-2 receptor

Ligands in cell-cell communication lists:
- Uts2 (Urotensin-2): listed by Baccin 2020, Cain 2020, CellChatDB v2, CellTalkDB, ConnectomeDB2025, LIANA mouse consensus, NicheNet v1, OmniPath ligrecextra, Skelly 2018, Yuzwa 2016; UTS2 signalling; secreted signaling; KEGG: mmu04080; inferred from the human pair; stimulation; secreted ligand; curators' verdict: not expressed; PMID 23293629, 17931747, 10581185, 14550283, 12238917, 15109617, 15852036, 11976263, 10499587, 10548501, 10559967
- Uts2b (Urotensin-2B): listed by Baccin 2020, Cain 2020, CellChatDB v2, CellTalkDB, ConnectomeDB2025, LIANA mouse consensus, NicheNet v1, OmniPath ligrecextra, Skelly 2018, Yuzwa 2016; UROTENSIN signalling; secreted signaling; inferred from the human pair; stimulation; secreted ligand; curators' verdict: not expressed; PMID 31556942, 18710417, 14550283, 11015293, 17628210
- Agt (Angiotensinogen): listed by NicheNet v1; predicted
- Anxa1 (Annexin A1): listed by NicheNet v1; predicted
- App (Amyloid-beta precursor protein): listed by NicheNet v1; predicted
- Avp (Vasopressin-neurophysin 2-copeptin): listed by NicheNet v1; predicted
- Cck (Cholecystokinin): listed by NicheNet v1; predicted
- Edn1 (Endothelin-1): listed by NicheNet v1; predicted
- Edn2 (Endothelin-2): listed by NicheNet v1; predicted
- Edn3 (Endothelin-3): listed by NicheNet v1; predicted
- F2 (Prothrombin): listed by NicheNet v1; predicted
- Gast (Gastrin): listed by NicheNet v1; predicted
- Gcg (Pro-glucagon): listed by NicheNet v1; predicted
- Ghrl (Appetite-regulating hormone): listed by NicheNet v1; predicted
- Gnrh1 (Progonadoliberin-1): listed by NicheNet v1; predicted
- Grp (Gastrin-releasing peptide): listed by NicheNet v1; predicted
- Hcrt (Hypocretin neuropeptide precursor): listed by NicheNet v1; predicted
- Kiss1 (Metastasis-suppressor KiSS-1): listed by NicheNet v1; predicted
- Kng1 (Kininogen-1): listed by NicheNet v1; predicted
- Nmb (Neuromedin-B): listed by NicheNet v1; predicted
- Nms (Neuromedin-S): listed by NicheNet v1; predicted
- Nmu (Neuromedin-U): listed by NicheNet v1; predicted
- Npff (Pro-FMRFamide-related neuropeptide FF): listed by NicheNet v1; predicted
- Nps (Neuropeptide S): listed by NicheNet v1; predicted
- Nts (Neurotensin/neuromedin N): listed by NicheNet v1; predicted
- Oxt (Oxytocin-neurophysin 1): listed by NicheNet v1; predicted
- Pmch (Pro-MCH): listed by NicheNet v1; predicted
- Prok1 (Prokineticin-1): listed by NicheNet v1; predicted
- Prok2 (Prokineticin-2): listed by NicheNet v1; predicted
- Qrfp (Orexigenic neuropeptide QRFP): listed by NicheNet v1; predicted
- Saa1 (Serum amyloid A-1 protein): listed by NicheNet v1; predicted
- Tac1 (Protachykinin-1): listed by NicheNet v1; predicted
- Tac2: listed by NicheNet v1; predicted
- Trh (Pro-thyrotropin-releasing hormone): listed by NicheNet v1; predicted
- Xcl1 (Lymphotactin): listed by NicheNet v1; predicted